Ligand: compound 41 [PMID: 42484069]
Type: synthetic organic

Targets:
TLR7 [TLR7] (antagonist; pIC50 8.1; human; PMID 42484069)
TLR8 [TLR8] (antagonist; pIC50 8.2; human; PMID 42484069)
TLR9 [TLR9] (antagonist; pIC50 7.1; human; PMID 42484069)